EC 1.23.1.4: (-)-lariciresinol reductase (BRENDA)
Reaction: (+)-secoisolariciresinol + NADP+ = (-)-lariciresinol + NADPH + H+
Class: Oxidoreductases > Reducing C-O-C group as acceptor > With NADH or NADPH as donor
Synonyms: (–)-pinoresinol-(–)-lariciresinol reductase, pinoresinol-lariciresinol reductase, pinoresinol/lariciresinol reductase, PLR, PLR-Lu1, PLR-Tp1, PLR-Tp2, PLR1, SS-pinoresinol-SS-lariciresinol reductase
MetaCyc pathways: matairesinol biosynthesis

Fujita, M.; Gang, D.R.; Davin, L.B.; Lewis, N.G. Recombinant pinoresinol-lariciresinol reductases from western red cedar (Thuja plicata) catalyze opposite enantiospecific conversions (1999), J. Biol. Chem., 274, 618-627.
Organisms: Thuja plicata
Substrates and products: (-)-lariciresinol + NADPH + H+ -> (+)-secoisolariciresinol + NADP+
Cofactors: NADPH
Cloning: expressed in Escherichia coli Nova Blue cells
Names used: ()-pinoresinol-()-lariciresinol reductase; pinoresinol-lariciresinol reductase; pinoresinol/lariciresinol reductase; PLR-Tp1

Hemmati, S.; Schmidt, T.J.; Fuss, E. (+)-Pinoresinol/(-)-lariciresinol reductase from Linum perenne Himmelszelt involved in the biosynthesis of justicidin B (2007), FEBS Lett., 581, 603-610.
Organisms: Linum perenne
Protein: PLR_Lp1 (A3R052)
Substrates and products: (-)-lariciresinol + NADPH + H+ -> (+)-secoisolariciresinol + NADP+; the protein shows preference for (+)-pinoresinol (R,R configuration at C-atoms 8,8) in the first reaction step, but preference for (-)-lariciresinol (S,S configuration at C-atoms 8,8) in the second reaction step
Function: metabolism (the enzyme is involved in the biosynthesis of justicidin B)
Cloning: expressed in BL21 (DE3)-RIL cells
Purification: metal chelate chromatography
Names used: pinoresinol-lariciresinol reductase; PLR

Min, T.; Kasahara, H.; Bedgar, D.L.; Youn, B.; Lawrence, P.K.; Gang, D.R.; Halls, S.C.; Park, H.; Hilsenbeck, J.L.; Davin, L.B.; Lewis, N.G.; Kang, C. Crystal structures of pinoresinol-lariciresinol and phenylcoumaran benzylic ether reductases and their relationship to isoflavone reductases (2003), J. Biol. Chem., 278, 50714-50723.
Organisms: Thuja plicata
Protein: PLR_Tp1 (Q9LD14)
Substrates and products: (-)-lariciresinol + NADPH + H+ -> (+)-secoisolariciresinol + NADP+
Cofactors: NADPH
Crystal structure: vapor diffusion method, using 20% (w/v) polyethylene glycol 8000, 0.1 M MES, pH 6.2, 0.1 M NaCl, and 0.1 M calcium acetate
Cloning: expressed in Escherichia coli B834-DE3 cells
Purification: POROS 20 HQ column chromatography and ADP-agarose column chromatography
Names used: pinoresinol-lariciresinol reductase; PLR-Tp1; PLR-Tp2

von Heimendahl, C.B.; Schaefer, K.M.; Eklund, P.; Sjoeholm, R.; Schmidt, T.J.; Fuss, E. Pinoresinol-lariciresinol reductases with different stereospecificity from Linum album and Linum usitatissimum (2005), Phytochemistry, 66, 1254-1263.
Organisms: Linum usitatissimum
Substrates and products: (-)-lariciresinol + NADPH + H+ -> (+)-secoisolariciresinol + NADP+
Cofactors: NADPH
Cloning: expressed in Escherichia coli BL21(DE3)pLysS cells
Purification: Ni-NTA column chromatography
Names used: pinoresinol-lariciresinol reductase; PLR-Lu1

Hemmati, S.; von Heimendahl, C.B.; Klaes, M.; Alfermann, A.W.; Schmidt, T.J.; Fuss, E. Pinoresinol-lariciresinol reductases with opposite enantiospecificity determine the enantiomeric composition of lignans in the different organs of Linum usitatissimum L. (2010), Planta Med., 76, 928-934.
Organisms: Linum usitatissimum
Substrates and products: (-)-lariciresinol + NADPH + H+ -> (+)-secoisolariciresinol + NADP+
Cofactors: NADPH
Source tissue: not expressed in leaf and stem; root; seed
Names used: PLR-Lu1; SS-pinoresinol-SS-lariciresinol reductase

Hano, C.; Martin, I.; Fliniaux, O.; Legrand, B.; Gutierrez, L.; Arroo, R.R.; Mesnard, F.; Lamblin, F.; Laine, E. Pinoresinol-lariciresinol reductase gene expression and secoisolariciresinol diglucoside accumulation in developing flax (Linum usitatissimum) seeds (2006), Planta, 224, 1291-1301.
Organisms: Linum usitatissimum
Substrates and products: (-)-lariciresinol + NADPH + H+ -> (+)-secoisolariciresinol + NADP+
Cofactors: NADPH
Source tissue: leaf; seed coat; stem
Cloning: the plasmid is transferred into the disarmed Agrobacter tumefaciens strain GV3101 by triparental mating with Escherichia coli strain HB101 and then introduced into Linum usitatissimum (cv. Barbara) transgenic plants
Names used: pinoresinol-lariciresinol reductase; PLR

Renouard, S.; Corbin, C.; Lopez, T.; Montguillon, J.; Gutierrez, L.; Lamblin, F.; Laine, E.; Hano, C. Abscisic acid regulates pinoresinol-lariciresinol reductase gene expression and secoisolariciresinol accumulation in developing flax (Linum usitatissimum L.) seeds (2012), Planta, 235, 85-98.
Organisms: Linum usitatissimum
Protein: cultivar Barbara
Substrates and products: (-)-lariciresinol + NADPH + H+ -> (+)-secoisolariciresinol + NADP+
Cofactors: NADPH
Expression: down-regulated (the expression of the PLR1 gene in the seed coat is down-regulated about 3fold when 0.01 mM fluridone is applied); up-regulated (the expression of the PLR1 gene in the seed coat is up-regulated about 3fold by 0.1 mM exogenous abscisic acid. There is a high mid-maturation expression of PLR1 gene between developmental stage 2 and stage)
Source tissue: embryo; seed; seed coat
Cloning: expressed in Escherichia coli strain HB101
Names used: pinoresinol-lariciresinol reductase; PLR1

Tamura, M.; Tsuji, Y.; Kusunose, T.; Okazawa, A.; Kamimura, N.; Mori, T.; Nakabayashi, R.; Hishiyama, S.; Fukuhara, Y.; Hara, H.; Sato-Izawa, K.; Muranaka, T.; Saito, K.; Katayama, Y.; Fukuda, M.; Masai, E.; Kajita, S. Successful expression of a novel bacterial gene for pinoresinol reductase and its effect on lignan biosynthesis in transgenic Arabidopsis thaliana (2014), Appl. Microbiol. Biotechnol., 98, 8165-8177 .
Organisms: Sphingobium sp. SYK-6
Protein: G2IMF2
Natural substrates and products: (-)-lariciresinol + NADPH + H+ -> (+)-secoisolariciresinol + NADP+; (-+)-pinoresinol is successively converted into (-+)-lariciresinol and (-+)-secoisolariciresinol by enzyme PinZ
Cofactors: NADPH
pH optimum: 7.5 (assay at)
Cloning: gene pinZ, recombinant expression in Arabidopsis thaliana under the control of the cauliflower mosaic virus 35S promoter, pinZ expression causes dynamic metabolic changes in stems, but not in roots and leaves. Accumulation of the glucoside of secoisolariciresinol appears to be elevated in the transgenic plant. Expression of pinZ influenced the metabolisms of lignan and glucosinolates but not so much of neolignans such as guaiacylglycerol-8-O-4'-feruloyl ethers, recombinant enzyme tissue expression pattern in plant seedlings
Names used: cf. EC 1.23.1.3, EC 1.23.1.1, and EC 1.23.1.2; pinoresinol reductase

Fang, J.; Ramsay, A.; Renouard, S.; Hano, C.; Lamblin, F.; Chabbert, B.; Mesnard, F.; Schneider, B. Laser microdissection and spatiotemporal pinoresinol-lariciresinol reductase gene expression assign the cell layer-specific accumulation of secoisolariciresinol diglucoside in flaxseed coats (2016), Front. Plant Sci., 7, 1743 .
Organisms: Linum usitatissimum
Protein: PLR_Lu1 (Q4R0H9) (cv. Barbara)
Natural substrates and products: (-)-lariciresinol + NADPH + H+ -> (+)-secoisolariciresinol + NADP+
Cofactors: NADPH
Function: metabolism (the pinoresinol-lariciresinol reductase gene, LuPLR1, encoding bifunctional pinoresinol-lariciresinol reductase, is a key gene involved in secoisolariciresinol diglucoside (SDG) biosynthesis, proposed biosynthesis pathway of SDG oligomer, overview); physiological function (the pinoresinol-lariciresinol reductase gene, LuPLR1, encoding bifunctional pinoresinol-lariciresinol reductase, is a key gene involved in secoisolariciresinol diglucoside (SDG) biosynthesis, responsible for the synthesis of the enantiomer (+)-secoisolariciresinol, spatiotemporal regulation of LuPLR1 gene expression in flaxseed, overview)
Source tissue: no enzyme activity is detected in the inner integument and the embryo regardless of the developmental stage; parenchymal cell (cell layer-specific localization of secoisolariciresinol diglucoside (SDG) in flaxseed coats); seed (spatiotemporal regulation of LuPLR1 gene expression in flaxseed, overview); seed coat (the parenchymatous cell layer of the outer integument of flaxseed coats, the enzyme is strongly expressed in the seed coats of developing flaxseed, quantitative RT-PCR expression analysis or recombinant PLR1 promoter construct in transgenic flaxseed)
Cloning: the promoter of one pinoresinol-lariciresinol reductase gene LuPLR1 is fused to a beta-glucuronidase (GUS) reporter gene, and the spatiotemporal regulation of LuPLR1 gene expression via this promoter in flaxseed is determined by histochemical and activity assays of GUS, recombinant expression of the promoter construct in transgenic flaxseed via transformation with Agrobacterium tumefaciens, quantitative RT-PCR expression analysis
Names used: bifunctional pinoresinol-lariciresinol reductase (UniProt); cf. EC 1.23.1.3; pinoresinol-lariciresinol reductase; PLR-Lu1 (UniProt); PLR1

Renouard, S.; Tribalatc, M.A.; Lamblin, F.; Mongelard, G.; Fliniaux, O.; Corbin, C.; Marosevic, D.; Pilard, S.; Demailly, H.; Gutierrez, L.; Hano, C.; Mesnard, F.; Laine, E. RNAi-mediated pinoresinol lariciresinol reductase gene silencing in flax (Linum usitatissimum L.) seed coat consequences on lignans and neolignans accumulation (2014), J. Plant Physiol., 171, 1372-1377 .
Organisms: Linum usitatissimum
Natural substrates and products: (-)-lariciresinol + NADPH + H+ -> (+)-secoisolariciresinol + NADP+; (-)-pinoresinol is successively converted into (-)-lariciresinol and (+)-secoisolariciresinol by isozyme LuPLR1, cf. EC 1.23.1.3
Function: malfunction (RNAi-generated plants exhibit LuPLR1 gene silencing and fail to accumulate secoisolariciresinol diglucoside (SDG). The accumulation of pinoresinol, the substrate of the PLR1 enzyme, in its diglucosylated form (PDG) is increased in transgenic seeds but does not compensate the overall loss of SDG. The monolignol flux is also deviated through the synthesis of 8-5'-linked neolignans dehydrodiconiferyl alcohol glucoside (DCG) and dihydro-dehydrodiconiferyl alcohol glucoside (DDCG))
Variants: RNAi-mediated pinoresinol lariciresinol reductase gene silencing, via Agrobacterium tumefaciens strainGV301 transformation, in Linum usitatissimum seed coat with consequences on lignans and neolignans accumulation, LuPLR1 transcript level is strongly reduced in the seeds ofPLR-RNAi plants, phenotype, overview
Cloning: gene PLR_Lu1, DNA and amino acid sequence determination and analysis, quantitative real-time RT-PCR enzyme expression analysis
Names used: LuPLR1; cf. EC 1.23.1.3; pinoresinol lariciresinol reductase

Zhao, Q.; Zeng, Y.; Yin, Y.; Pu, Y.; Jackson, L.A.; Engle, N.L.; Martin, M.Z.; Tschaplinski, T.J.; Ding, S.Y.; Ragauskas, A.J.; Dixon, R.A. Pinoresinol reductase 1 impacts lignin distribution during secondary cell wall biosynthesis in Arabidopsis (2015), Phytochemistry, 112, 170-178 .
Organisms: Arabidopsis thaliana
Protein: PRR1 (Q9FVQ6)
Natural substrates and products: (-)-lariciresinol + NADPH + H+ -> (+)-secoisolariciresinol + NADP+; (-)-pinoresinol is successively converted into (-)-lariciresinol and (+)-secoisolariciresinol by isozyme PrR1. The pinoresinol reductase shows only weak activity toward lariciresinol
Cofactors: NADPH
Function: malfunction (the loss-of-function mutant of PrR1 shows, in addition to elevated levels of pinoresinol, significantly decreased lignin content and a slightly altered lignin structure with lower abundance of cinnamyl alcohol end groups. Stimulated Raman scattering (SRS) microscopy analysis indicates that the lignin content of the prr1-1 loss-of-function mutant is similar to that of wild-type plants in xylem cells, which exhibit a normal phenotype, but is reduced in the fiber cells. The concentration of the lignan, pinoresinol, is 4.8fold higher in the loss-of-function prr1 mutant than in control plants. Impact of loss of function of PrR1 on the cellular distribution of lignin. The PrR1 isozyme mutation alters the expression level of diverse genes, overview); metabolism (pinoresinol is successively converted into lariciresinol and secoisolariciresinol by PrR. Secoisolariciresinol is glycosylated to secoisolariciresinol diglucoside (SDG). PLR has enantiomeric control on the lignan biosynthetic pathway); physiological function (pinoresinol reductase (PrR) catalyzes the conversion of the lignan (-)-pinoresinol to (-)-lariciresinol in Arabidopsis thaliana, where it is encoded by two genes, PrR1 and PrR2, that appear to act redundantly. The enzyme is responsible for the synthesis of the major enantiomer (+)-secoisolariciresinol, it is strongly expressed in the seed coats of developing flax seed. Association of the lignan biosynthetic enzyme encoded by PrR1 with secondary cell wall biosynthesis in fiber cells. PrR1 is regulated by the secondary cell wall transcription factors SND1 and MYB46. PrR1 plays a role in lignan biosynthesis in aerial tissue)
Source tissue: PrR1 is highly expressed in lignified inflorescence stem tissue; seed coat
Variants: the prr1-1 knock-out mutant SALK_058467 contains a T-DNA insertion within an exonic region of the PrR1 gene. The concentration of the lignan, pinoresinol, is 4.8fold higher in the loss-of-function prr1 mutant than in control plants. Impact of loss of function of PrR1 on the cellular distribution of lignin
Cloning: gene PrR1, PrR1 is co-expressed with many characterized genes involved in secondary cell wall biosynthesis, gene co-expression networks for Arabidopsis thaliana PrR1 and PrR2, overview. PrR1 is regulated by the secondary cell wall transcription factors SND1 and MYB46
Names used: bi-functional pinoresinol/lariciresinol reductase; cf. EC 1.23.1.3; pinoresinol reductase; pinoresinol reductase 1; PLR; PrR1

Corbin, C.; Drouet, S.; Mateljak, I.; Markulin, L.; Decourtil, C.; Renouard, S.; Lopez, T.; Doussot, J.; Lamblin, F.; Auguin, D.; Laine, E.; Fuss, E.; Hano, C. Functional characterization of the pinoresinol-lariciresinol reductase-2 gene reveals its roles in yatein biosynthesis and flax defense response (2017), Planta, 246, 405-420 .
Organisms: Linum usitatissimum
Protein: PLR_Lu1 (Q4R0H9) (cv. Barbara)
Natural substrates and products: (-)-pinoresinol + NADPH + H+ -> (-)-lariciresinol + NADP+; (-)-pinoresinol is successively converted into (-)-lariciresinol and (+)-secoisolariciresinol by isozyme PrR1, cf. Ec 1.23.1.3
Cofactors: NADPH
Function: metabolism (the enzyme is involved in the biosynthetic pathway of secoisolariciresinol diglucoside in Linum usitatissimum, overview. The correlation coefficient between LuPLR1 gene expression and lignan yatein accumulation is as low); physiological function (isozyme LuPLR1 catalyzes the biosynthesis of (+)-secoisolariciresinol ((+)-SECO) leading to (+)-secoisolariciresinol diglucoside in seeds)
Source tissue: LuPLR1 RT-PCR expression analysis in different organs, no expression of isozyme LuPLR1 in stems and leaves; root; seed
Cloning: gene LuPLR1, quantitative RT-PCR expression analysis of LuPLR1
Names used: bifunctional pinoresinol-lariciresinol reductase 1 (UniProt); LuPLR1; cf. EC 1.23.1.3; pinoresinol-lariciresinol reductase-1; PLR1